# abgABT-ogt

Organism: Escherichia coli K-12 MG1655
Source: RegulonDB 14.5
Location: 1399721-1404565, reverse strand
Promoter sequences: the transcription start is the capital letter

Genes in order:
1. abgA (b1338): p-aminobenzoyl-glutamate hydrolase subunit A
2. abgB (b1337): p-aminobenzoyl-glutamate hydrolase subunit B
3. abgT (b1336): p-aminobenzoyl glutamate:H+ symporter
4. ogt (b1335): methylated-DNA—[protein]-cysteine S-methyltransferase

Transcription units:
- abgA, abgB, abgT, ogt. Weak evidence, PMID 19969540.
- ogt, from promoter ogtp, start -48 from ogt, sequence atccacttatctttttggtggtatggctgctgatgttgctggcgtggtatcttgtcggtcTgccgataggtccgggtattt; activated by NarL-phosphorylated; repressed by Fis. Unrated evidence, PMID 19245365, 32662815.
